S-adenosyl-L-methionine biosynthesis in Methylibium petroleiphilum (strain ATCC BAA-1232 / LMG 22953 / PM1)

Class: Amino-acid biosynthesis

Sub-pathway: S-adenosyl-L-methionine from L-methionine
Step 1 of 1: S-adenosylmethionine synthase, gene metK (Mpe_A3252), UniProt A2SKW6, EC 2.5.1.6
  L-methionine + ATP + H2O = S-adenosyl-L-methionine + phosphate + diphosphate [RHEA:21080]
  Cofactors: Mg(2+), K(+)
  Location: Cytoplasm
  Function: Catalyzes the formation of S-adenosylmethionine (AdoMet) from methionine and ATP. The overall synthetic reaction is composed of two sequential steps, AdoMet formation and the subsequent tripolyphosphate hydrolysis which occurs prior to release of AdoMet from the enzyme.
  Evidence for the pathway: by sequence model
